2,2',5,5'-Tetrachlorobiphenyl
KEGG compound C14199
Also called: 2,2',5,5'-TCB; PCB 52

Properties:
  Formula: C12H6Cl4
  Exact mass: 289.9224
  Mol weight: 291.988

Cross-references:
  CAS: 35693-99-3
  PubChem: 7847009
  ChEBI: 34206
  NIKKAJI: J147.956C
